EC 1.1.3.15: (S)-2-hydroxy-acid oxidase (BRENDA) (part 5 of 5)
Reaction: an (S)-2-hydroxy carboxylate + O2 = a 2-oxo carboxylate + H2O2

Dutta, C.; Avitahl-Curtis, N.; Pursell, N.; Larsson Cohen, M.; Holmes, B.; Diwanji, R.; Zhou, W.; Apponi, L.; Koser, M.; Ying, B.; Chen, D.; Shui, X.; Saxena, U.; Cyr, W.A.; Shah, A.; Nazef, N.; Wang, W.; Abrams, M.; Dudek, H.; Salido, E.; Brown, B.D.; Lai, C. Inhibition of glycolate oxidase with dicer-substrate siRNA reduces calcium oxalate deposition in a mouse model of primary hyperoxaluria type 1 (2016), Mol. Ther., 24, 770-778 .
Organisms: Mus musculus, Mus musculus C57BL/6
Protein: Hao1 (Q9WU19) [Mus musculus, Mus musculus C57BL/6]
Natural substrates and products: an (S)-2-hydroxy carboxylate + O2 -> a 2-oxo carboxylate + H2O2 [Mus musculus, Mus musculus C57BL/6]
Function: malfunction (an alternative approach to prevent glyoxylate production in subjects with primary hyperoxaluria type 1 (PH1) is using Dicer-substrate small interfering RNAs (DsiRNAs) targeting hydroxyacid oxidase 1 (HAO1) mRNA, which encodes glycolate oxidase (GO), to reduce the hepatic conversion of glycolate to glyoxylate. This approach efficiently reduces GO mRNA and protein in the livers of mice. Reduction of hepatic GO leads to normalization of urine oxalate levels and reduces CaOx deposition in a preclinical mouse model of PH1. Hao1-/- mice show elevated levels of urinary glycolate without renal damage or other phenotypic consequences) [Mus musculus]
Localisation: peroxisome [Mus musculus]
Source tissue: kidney [Mus musculus]; liver [Mus musculus]
Variants: enzyme knockout by Dicer-substrate small interfering RNAs (DsiRNAs) targeting hydroxyacid oxidase 1 (HAO1) mRNA, relationship of Hao1 mRNA and glycolate oxidase protein knockdown to oxalate reduction, overview [Mus musculus]
Cloning: gene HAO1, quantitative real-time PCR enzyme expression analysis [Mus musculus]
Names used: glycolate oxidase [Mus musculus]; HAO1 [Mus musculus]; hydroxyacid oxidase 1 [Mus musculus]

Satomura, T.; Hayashi, J.; Sakamoto, H.; Nunoura, T.; Takaki, Y.; Takai, K.; Takami, H.; Ohshima, T.; Sakuraba, H.; Suye, S.I. D-Lactate electrochemical biosensor prepared by immobilization of thermostabledye-linked D-lactate dehydrogenase from Candidatus Caldiarchaeum subterraneum (2018), J. Biosci. Bioeng., 126, 425-430 .
Organisms: Candidatus Caldarchaeum subterraneum
Protein: E6N788
Substrates and products: (R)-2-hydroxybutanoate + 2,6-dichlorophenolindophenol -> 2-oxobutanoate + reduced 2,6-dichlorophenolindophenol (preferred substrate); (R)-lactate + 2,6-dichlorophenolindophenol -> pyruvate + reduced 2,6-dichlorophenolindophenol (preferred substrate); no substrates: D-alanine, pyruvate, D-glucose, L-alanine, ethanol and L-lactate
Cofactors: FAD
Subunits: dimer (2 * 51000, SDS-PAGE)
Molecular weight: 114000 Da (gel filtration)
pH optimum: 9
pH stability: 5 (30 min, 50°C, 40% loss of activity); 6 (30 min, 50°C, no loss of activity); 8 (30 min, 50°C, no loss of activity); 9 (30 min, 50°C, 40% loss of activity)
Thermal stability: 50 °C (30 min, pH 6.0 or pH 8.0, no loss of activity); 70 °C (10 min, no loss of acitvity)
Cloning: expression in Escherichia coli
Application: analysis (construction of a D-Lactate electrochemical biosensor. The electrode for detection of D-lactate is prepared by immobilizing dye-linked D-LDH and multi-walled carbon nanotube within Nafion membrane. The electrode response to D-lactate is linear within the concentration range of 0.03-2.5 mM, and it shows little reduction in responsiveness after 50 days)
Names used: CSUB_C1080

Liu, Y.; Wu, W.; Chen, Z. Structures of glycolate oxidase from Nicotiana benthamiana reveal a conserved pH sensor affecting the binding of FMN (2018), Biochem. Biophys. Res. Commun., 503, 3050-3056 .
Organisms: Nicotiana benthamiana
Protein: GOX (E1AXT8)
Cofactors: FMN
Subunits: tetramer (4 * 42000, SDS-PAGE)
Molecular weight: 160000 Da (small-angle X-ray scattering, gel filtration and structural analysis)
Crystal structure: apo-GOX structure and its complex structure with cofactor FMN. The binding of FMN induces a pronounced conformational change of the GOX tetramer. A conserved pH sensor found among different species might directly regulate the binding of FMN and the enzyme activity
Purification: recombinant protein

Zhang, Z.; Li, X.; Cui, L.; Meng, S.; Ye, N.; Peng, X. Catalytic and functional aspects of different isozymes of glycolate oxidase in rice (2017), BMC Plant Biol., 17, 135 .
Organisms: Oryza sativa Japonica Group
Protein: GLO1 (Q10CE4), GLO3 (Q7FAS1), GLO4 (Q8H3I4) (GLO1 (Q10CE4): isoform GLO1; GLO3 (Q7FAS1): isoform GLO3; GLO4 (Q8H3I4): isoform GLO4)
Substrates and products: glycerate + O2 -> ? + H2O2; glycolate + O2 -> glyoxylate + H2O2 (best substrate); glyoxylate + O2 -> ? + H2O2; L-lactate + O2 -> pyruvate + H2O2
KM: 0.47 mM for glycolate (pH 7.8, 30°C); 0.5 mM for glycolate (pH 7.8, 30°C); 0.61 mM for glycolate (pH 7.8, 30°C); 1.1 mM for L-lactate (pH 7.8, 30°C); 1.78 mM for glyoxylate (pH 7.8, 30°C); 2.76 mM for glycerate (pH 7.8, 30°C); 4.37 mM for glycerate (pH 7.8, 30°C); 4.72 mM for L-lactate (pH 7.8, 30°C); 4.97 mM for glycerate (pH 7.8, 30°C); 5.13 mM for L-lactate (pH 7.8, 30°C); 5.98 mM for glyoxylate (pH 7.8, 30°C); 6.51 mM for glyoxylate (pH 7.8, 30°C)
Expression: down-regulated (expression is suppressed by 25-40% under abscisic acid, H2O2 and AlCl3 treatments); down-regulated (GLO1 transcripts decrease about 35-40% under NaCl and abscisic acid treatments); expression levels of isoform GLO3 are very low in rice leaves throughout all developmental periods; up-regulated (expression increases about 65-75% in the booting and heading stages but not in other developmental periods. GLO1 transcripts increase by 60% under PEG treatment); up-regulated (expression is induced by 35% by NaCl treatment); up-regulated (expression is induced by NaCl, abscisic acid, H2O2 and AlCl3 treatments)
Source tissue: husk (moderate expression level); leaf (leaf and sheath, predominant expression); leaf (leaf sheath); leaf (predominant expression, abundantly expressed in leaves and leaf sheaths); root; stem; stem (moderate expression level)
Temperature optimum: 42 °C; 47 °C
Names used: Glo1; GLO3; Glo4; Os03g0786100 (gene name, isoform GLO1); Os04g0623500 (gene name, isoform GLO3); Os07g0616500 (gene name, isoform GLO4)

Matsumura, K.; Yamada, M.; Yamashita, T.; Muto, H.; Nishiyama, K.I.; Shimoi, H.; Isobe, K. Expression of alcohol oxidase gene from Ochrobactrum sp. AIU 033 in recombinant Escherichia coli through the twin-arginine translocation pathway (2019), J. Biosci. Bioeng., 128, 13-21 .
Organisms: Ochrobactrum sp. AIU 033
Substrates and products: glycolate + O2 -> glyoxylate + H2O2; no substrate: glyoxylate. Enzyme also catalyzes the oxidation of short-chain alcohols, reaction of EC 1.1.3.13
Localisation: periplasm (recombinant protein in Escherichia coli)
Subunits: x * 52000, alpha-subunit, x * 14000, beta-subunit, SDS-PAGE
pH stability: 5-6 (20 min, 25°C, more than 80% residual activity, recombinant protein)
Thermal stability: 30 °C (20 min, more than 80% residual activity, recombinant protein); 50 °C (20 min, more than 40% residual activity for recombinant protein, complete loss of activity for native protein)
Cloning: expression in Escherichia coli. The OcAOD productivity of the recombinant E. coli is 24fold higher than that of Ochrobactrum sp. AIU 033, and it is further enhanced by 1.2 times by the coexpression of additional tatABC from E. coli BL21

Li, D.; Han, Q.; Zhang, T. Cloning and coexpression of recombinant N-demethylase B and glycolate oxidase genes in Escherichia coli (2019), Mol. Biol. Rep., 46, 505-510 .
Organisms: Spinacia oleracea
Protein: P05414
Localisation: peroxisome
Subunits: x * 40000, SDS-PAGE
Purification: recombinant protein, Ni affinity chromatography
Application: synthesis (coexpression of N-demethylase NdmB gene from Pseudomonas putida CBB5 and glycolate oxidase gene in Escherichia coli. By two-step purification of Ni affinity chromatography and Q-Sepharose chromatography, the coexpressed NdmB and GO are separated and result in a 15.8fold purification with 8.7% yield and 12.8fold purification with 7.2% yield, respectively)

Yang, M.; Li, Z.; Zhang, K.; Zhang, X.; Zhang, Y.; Wang, X.; Han, C.; Yu, J.; Xu, K.; Li, D. Barley stripe mosaic virus gammab interacts with glycolate oxidase and inhibits peroxisomal ROS production to facilitate virus infection (2018), Mol. Plant, 11, 338-341 .
Organisms: Nicotiana benthamiana
Protein: GOX (E1AXT8)
Function: physiological function (barley stripe mosaic virus BSMV gammab protein inhibits GOX enzymatic activity, peroxisomal free radicals, and ROS bursts under BSMV infection. GOX interacts with virus protein BSMV gammab. Deletion of gammab from BSMV abolishes inhibition of GOX activity in vivo, and GOX enzymatic activity is reduced in gammab transiently expressing cells. Presence of a GST-gammab construct greatly reduces recombinant GOX enzymatic activity. GOX mRNA decreases during BSMV infection)
Names used: GOX

Zabaleta, N.; Barberia, M.; Martin-Higueras, C.; Zapata-Linares, N.; Betancor, I.; Rodriguez, S.; Martinez-Turrillas, R.; Torella, L.; Vales, A.; Olaguee, C.; Vilas-Zornoza, A.; Castro-Labrador, L.; Lara-Astiaso, D.; Prosper, F.; Salido, E.; Gonzalez-Aseguinolaza, G.; Rodriguez-Madoz, J.R. CRISPR/Cas9-mediated glycolate oxidase disruption is an efficacious and safe treatment for primary hyperoxaluria type I (2018), Nat. Commun., 9, 5454 .
Organisms: Mus musculus
Protein: Hao1 (Q9WU19)
Application: medicine (application of oan in vivo CRISPR/Cas9-mediated substrate reduction therapy to treat primary hyperoxaluria type I that results in excessive hepatic oxalate production causing end-stage renal disease. A single systemic administration of an AAV8-CRISPR/Cas9 vector targeting glycolate oxidase, prevents oxalate overproduction and kidney damage, with no signs of toxicity in Agxt1-/- mice)
Names used: HAO1

BRENDA reference 763562
Organisms: Solanum lycopersicum
Substrates and products: glycolate + acceptor -> glyoxylate + reduced acceptor
Function: physiological function (inoculation of plants with Pseudomonas syringae increases photorespiration rate and expression of glycolate oxidase (GOX2), serine glyoxylate aminotransferase (SGT) and serine hydroxyl methyltransferase (SHMT1). Silencing of GOX2, SGT or SHMT1 genes in tomato decreases photorespiration but increases susceptibility to Pseudomonas syringae, whereas transient overexpression of GOX2, SGT or SHMT1 in tobacco increases basal defence. Salicylic acid signalling is involved in GOX2-mediated, SGT-mediated and SHMT1-mediated defence. H2O2 pretreatment remarkably alleviates the GOX2 silencing-induced depression in basal defence and salicylic acid signalling)
Source tissue: leaf
Application: agriculture (inoculation of plants with Pseudomonas syringae increases photorespiration rate and expression of glycolate oxidase (GOX2), serine glyoxylate aminotransferase (SGT) and serine hydroxyl methyltransferase (SHMT1). Silencing of GOX2, SGT or SHMT1 genes in tomato decreases photorespiration but increases susceptibility to Pseudomonas syringae, whereas transient overexpression of GOX2, SGT or SHMT1 in tobacco increases basal defence. Salicylic acid signalling is involved in GOX2-mediated, SGT-mediated and SHMT1-mediated defence. H2O2 pretreatment remarkably alleviates the GOX2 silencing-induced depression in basal defence and salicylic acid signalling)
Names used: GOX2

Schmitz, J.; Huedig, M.; Meier, D.; Linka, N.; Maurino, V.G. The genome of Ricinus communis encodes a single glycolate oxidase with different functions in photosynthetic and heterotrophic organs (2020), Planta, 252, 100 .
Organisms: Ricinus communis
Protein: B9S0Y9, B9ST74 (B9S0Y9: isoform HAOX-4; B9ST74: isoform HAOX-1)
Substrates and products: glycolate + phenylhydrazine -> glyoxylate + phenylhydrazone; L-lactate + phenylhydrazine -> pyruvate + phenylhydrazone
KM: 0.24 mM for glycolate (pH 7.5, temperature not specified in the publication)
kcat: 1 s-1 for glycolate (pH 7.5, temperature not specified in the publication)
kcat/KM: 4.25 mM-1 s-1 for glycolate (pH 7.5, temperature not specified in the publication)
Localisation: cytosol (a C-terminal fluorescent fusion localizes to the cytosol in tobacco protoplasts); peroxisome (an N-terminal fluorescent fusion protein colocalizes with an peroxisomal marker in tobacco protoplasts)
Source tissue: embryo (expression level is similar to ubiquitin); endosperm (expression level is similar to ubiquitin); leaf (expressed at high level); leaf (expressed at very low levels); expression is negligible in embryos and the endosperm of germinated seeds; root (expressed at very low levels); root (expression level is similar to ubiquitin); seed (germinated seed, expression level is similar to ubiquitin)
Subunits: x * 44000, SDS-PAGE
pH optimum: 7.5
Cloning: expression in Escherichia coli
Names used: GOX; HAOX; RCOM_0631490 (gene name, isoform HAOX-4); RCOM_0684800 (gene name, isoform HAOX-1)

Xu, Y.P.; Yang, J.; Cai, X.Z. Glycolate oxidase gene family in Nicotiana benthamiana genome-wide identification and functional analyses in disease resistance (2018), Sci. Rep., 8, 8615 .
Organisms: Nicotiana benthamiana
Function: physiological function sixteen GOX genes are found in Nicotiana benthamiana genome. They consist of GOX and HAOX groups. All but two GOX proteins contain an alpha_hydroxyacid_oxid_FMN domain with extra 433-52 amino acids compared to that of FMN-dependent alpha-hydroxyacid oxidizing enzymes. Silencing of three GOX family genes NbHAOX8, NbGOX1 and NbGOX4 differently affects resistance to various pathogens including Tobacco rattle virus, Xanthomonas oryzae pv. oryzae (Xoo) and Sclerotinia sclerotiorum. Effect of these genes on resistance to Xoo is well correlated with that on Xoo-responsive H2O2 accumulation. Silencing of these genes enhances PAMP peptide flg22-triggered immunity Nicotiana benthamiana
Names used: NbS00005125g0015 isoform GOX4, locus name; NbS00060838g0004 isoform GOX1, locus name; Nbv5tr6245008 isoform HAOX8, locus name